# MAP1LC3B
Organism: Homo sapiens
Identifier: Q9GZQ8
Protein name: Microtubule-associated protein 1 light chain 3 beta

Regulation collected from pathway and interaction resources:
- SQSTM1 (Sequestosome-1) acts on MAP1LC3B [BioGRID, ELM, HINT, HPRD, HuRI, InnateDB, IntAct, Lit-BM-17, NRF2ome, SPIKE; PMID 22434781, 33302793, 31053714, 18083104, 19250911, 20010802, 20562859, 23878278, 24582747, 24668264, 25007327, 26413874, 26524528, 27158844, 27554286, 29426817, 30633346, 30853400, 31857374, 34084775, 37219487, 16169070, 17580304, 20452972, 23022382, 21900206, 25416956, 32296183, 33436498, 39009827, 23333919, 24023838, 28085563]
- ATG4B (Cysteine protease ATG4B) activates (majority of sources) or inhibits MAP1LC3B [HINT, HPRD, HuRI, InnateDB, IntAct, KEGG-MEDICUS, Lit-BM-17, SIGNOR, SPIKE; PMID 15355958, 18083104, 19322194, 20010802, 20562859, 28287329, 16169070, 19549685, 21900206, 32296183, 24023838, 15187094, 11038174, 14530254]
- ATG3 (Ubiquitin-like-conjugating enzyme ATG3) activates MAP1LC3B [HINT, HPRD, IntAct, SPIKE; PMID 18083104, 20562859, 35271311, 16303767, 11100732, 11265251, 11825910, 17145710, 17227760]
- ATG7 (Ubiquitin-like modifier-activating enzyme ATG7) activates MAP1LC3B [HINT, HPRD, IntAct, SIGNOR, SPIKE; PMID 18083104, 20562859, 11890701, 16303767, 22170151, 11100732, 17145710]
- FYCO1 (FYVE and coiled-coil domain-containing protein 1) activates MAP1LC3B [ELM, HINT, InnateDB, IntAct, SIGNOR; PMID 27246247, 20562859, 26468287, 35271311, 20100911]
- STK4 (Serine/threonine-protein kinase 4) acts on MAP1LC3B [HINT, IntAct, PhosphoSite, SPIKE, Sparser; PMID 20562859, 31857374, 35271311, 33577797]
- STK3 (Serine/threonine-protein kinase 3) acts on MAP1LC3B [HINT, PhosphoSite, SPIKE, Sparser; PMID 20562859, 31857374, 33577797]
- NEK9 (Serine/threonine-protein kinase Nek9) inhibits MAP1LC3B [HINT, PhosphoSite, SIGNOR; PMID 20562859, 31857374]
- PRKCZ (Protein kinase C zeta type) inhibits MAP1LC3B [PhosphoSite, SIGNOR; PMID 31857374, 34146484]
- ADNP (Activity-dependent neuroprotector homeobox protein) activates MAP1LC3B [SIGNOR; PMID 24365867]
- AMBRA1+BECN1+PIK3C3+PIK3R4+SH3GLB1+UVRAG complex activates MAP1LC3B [SPIKE; PMID 17928127]
- ATF4 (Cyclic AMP-dependent transcription factor ATF-4) acts on MAP1LC3B [ARN; PMID 20038797]
- ATG12+ATG5 complex activates MAP1LC3B [SPIKE; PMID 17986448]
- DDIT3 (DNA damage-inducible transcript 3 protein) acts on MAP1LC3B [ARN; PMID 20038797]
- DDIT3 (DDIT3 upstream open reading frame protein) acts on MAP1LC3B [ARN; PMID 20038797]
- EGR1 (Early growth response protein 1) acts on MAP1LC3B [ARN; PMID 18830406]
- MAPK8 (Mitogen-activated protein kinase 8) acts on MAP1LC3B [ARN; PMID 21943220]
- PRKACA (cAMP-dependent protein kinase catalytic subunit alpha) inhibits MAP1LC3B [SPIKE; PMID 20713600]
- TFEB (Transcription factor EB) acts on MAP1LC3B [ARN; PMID 21617040]
- TP53INP1 (Tumor protein p53-inducible nuclear protein 1) activates MAP1LC3B [SIGNOR; PMID 22421968]
- TRAF6 (TNF receptor-associated factor 6) inhibits MAP1LC3B [SIGNOR; PMID 30806153]
- ZKSCAN3 (Zinc finger protein with KRAB and SCAN domains 3) acts on MAP1LC3B [ARN; PMID 23434374]
- ATF4 (Cyclic AMP-dependent transcription factor ATF-4) induces transcription of MAP1LC3B [ExTRI, GEREDB, TRRUST, DoRothEA confidence D; PMID 20038797, 20514020]
- E2F1 (Transcription factor E2F1) induces transcription of MAP1LC3B [GEREDB, ReMap, TFactS, DoRothEA confidence A; PMID 18408756, 19657746]
- ACSS2 (Acetyl-coenzyme A synthetase, cytoplasmic) induces transcription of MAP1LC3B [SIGNOR; PMID 28552616]
- AR (Androgen receptor) regulates transcription of MAP1LC3B [HTRIdb; PMID 20610535]
- ATF1 (Cyclic AMP-dependent transcription factor ATF-1) induces transcription of MAP1LC3B [ReMap, TRRUST, DoRothEA confidence A; PMID 20514020]
- DDIT3 (DNA damage-inducible transcript 3 protein) induces transcription of MAP1LC3B [TRRUST, DoRothEA confidence D; PMID 20038797]
- DDIT3 (DDIT3 upstream open reading frame protein) induces transcription of MAP1LC3B [TRRUST, DoRothEA confidence D; PMID 20038797]
- FOXP3 (Forkhead box protein P3) regulates transcription of MAP1LC3B [HTRIdb; PMID 20554955]
- TFDP3 (Transcription factor Dp family member 3) induces transcription of MAP1LC3B [TRRUST, DoRothEA confidence D; PMID 22482402]
- TFEB (Transcription factor EB) induces transcription of MAP1LC3B [SIGNOR; PMID 28552616]
- hsa-miR-204-5p targets the mRNA of MAP1LC3B [miRDeathDB, miRTarBase, ncRDeathDB; PMID 22516261, 21631941, 25209181, 25517751]
- hsa-miR-204-3p targets the mRNA of MAP1LC3B [miRDeathDB, ncRDeathDB; PMID 22516261, 21631941, 25517751]
- hsa-miR-183 targets the mRNA of MAP1LC3B [miRDeathDB, ncRDeathDB; PMID 21622722]
- hsa-miR-183* targets the mRNA of MAP1LC3B [miRDeathDB, ncRDeathDB; PMID 21622722]
- hsa-miR-192* targets the mRNA of MAP1LC3B [ncRDeathDB; PMID 22135297]
- hsa-miR-192-5p targets the mRNA of MAP1LC3B [ncRDeathDB; PMID 22135297]
- hsa-miR-20;hsa-miR-20a targets the mRNA of MAP1LC3B [ncRDeathDB; PMID 25485521]
- hsa-miR-20a-3p targets the mRNA of MAP1LC3B [ncRDeathDB; PMID 25485521]
- hsa-miR-21 targets the mRNA of MAP1LC3B [ncRDeathDB; PMID 23834154]
- hsa-miR-21* targets the mRNA of MAP1LC3B [ncRDeathDB; PMID 23834154]
- hsa-miR-30a-3p targets the mRNA of MAP1LC3B [ncRDeathDB; PMID 22135297]
- hsa-miR-30a-5p targets the mRNA of MAP1LC3B [ncRDeathDB; PMID 22135297]
- hsa-miR-335 targets the mRNA of MAP1LC3B [ncRDeathDB; PMID 22135297]
- hsa-miR-335* targets the mRNA of MAP1LC3B [ncRDeathDB; PMID 22135297]
- hsa-miR-342-3p targets the mRNA of MAP1LC3B [miRTarBase; PMID 33076962]
- hsa-miR-375-3p targets the mRNA of MAP1LC3B [ncRDeathDB; PMID 22929050]
- BANCR acts on MAP1LC3B [ncRDeathDB; PMID 25289082]
- MEG3 acts on MAP1LC3B [ncRDeathDB; PMID 23295831]
- Phosphorylation at Thr50 by NEK9 [PhosphoSite, SIGNOR; PMID 31857374]; PRKCZ [PhosphoSite, SIGNOR; PMID 31857374]; STK3 [PhosphoSite, Sparser; PMID 33577797]; STK4 [PhosphoSite, Sparser; PMID 33577797]
- Binding partners, no direction known: ATG13 [DIP, ELM, HINT, IntAct; PMID 24290141, 31053714, 20562859, 28253953]; ATG16L1 [SPIKE; PMID 20562859]; ATG4A [HINT, KEGG-MEDICUS; PMID 20010802, 28287329]; CLINT1 [SPIKE; PMID 20562859]; CLTA [SPIKE; PMID 20562859]; CLTC [SPIKE; PMID 20562859]; CUL3 [SPIKE; PMID 20562859]; DOCK1 [SPIKE; PMID 20562859]; FUNDC1 [HINT, IntAct; PMID 20562859, 24671035, 27653272, 27757847, 25416956]; GORASP2 [HuRI, IntAct; PMID 25416956, 32296183]; HACD3 [SPIKE; PMID 20562859]; HADHA [SPIKE; PMID 20562859]; HADHB [SPIKE; PMID 20562859]; IRGQ [HuRI, IntAct; PMID 32296183]; KBTBD6 [HINT, IntAct, Lit-BM-17; PMID 20562859, 25684205]; KBTBD7 [HINT, HPRD, IntAct, Lit-BM-17, SPIKE; PMID 20562859, 25684205, 16169070, 21900206]; KEAP1 [SPIKE; PMID 20562859]; KXD1 [HPRD, IntAct; PMID 16189514, 25416956]; LLGL1 [SPIKE; PMID 20562859]; LMNB1 [DIP, IntAct; PMID 26524528]; LUC7L2 [HINT, HPRD, IntAct, Lit-BM-17, SPIKE; PMID 20562859, 16169070, 21900206]; MAP1A [HINT, SPIKE; PMID 18083104, 20562859, 35271311]; MAP1B [HINT, InnateDB, SPIKE; PMID 18083104, 20562859, 35271311, 17580304, 16938900, 7908909]; MAP1LC3A [SPIKE; PMID 20562859]; NEDD4 [ELM, HINT, IntAct; PMID 28470758, 20562859, 28085563, 29251248, 35044719]; NIPSNAP1 [SPIKE; PMID 20562859]; NIPSNAP2 [SPIKE; PMID 20562859]; NSMAF [SPIKE; PMID 20562859]; OFD1 [HINT, IntAct; PMID 24089205, 33368531]; OPTN [ELM, HINT, Lit-BM-17; PMID 21617041, 23805866, 25026213]
- Binding partners, no direction known: PDCD6IP [SPIKE; PMID 20562859]; RAD1 [HPRD, SPIKE; PMID 16169070]; RASSF5 [SPIKE; PMID 20562859]; RB1CC1 [ELM, HINT; PMID 31053714, 24290141, 28253953]; RPLP1 [HINT, Lit-BM-17; PMID 20562859, 21900206]; SAFB [HINT, Lit-BM-17; PMID 20562859, 21900206]; SAFB2 [SPIKE; PMID 20562859]; TAX1BP1 [HINT, Lit-BM-17; PMID 23209807, 26451915]; TNIP1 [HINT, IntAct; PMID 36574265, 25416956, 31515488]; ULK1 [ELM, HINT, IntAct; PMID 31053714, 20562859, 24290141, 28253953]; USP11 [SPIKE; PMID 20562859]; WDFY3 [HINT, InnateDB, IntAct; PMID 18083104, 20417604, 24668264]

Intercellular roles and location: intracellular